Curated chemical-gene interactions, Comparative Toxicogenomics Database
Organism: Rattus norvegicus

The compound results in decreased expression of mRNA:
- Anapc4, Anxa2-ps1, Atrx, Baz1b, Bod1l1, Capn2, Cct4, Cenpc, Cenpf, Col4a2, Dst, Dzip3, Eef1a2, Eef2, Eef2k, Eef2kmt, Eif3a, Eif4g1, Esf1, Etaa1, Flna, Fxr1, Giot1, Gkn1, Gle1-ps1, Hnrnpr, Hsp90aa1, Jade2, Jak1, Krt16, Ktn1, Lars1, Lima1, Lrrcc1, Map2, Map4k3, Matr3, Mki67, Mtf2, Ncor1, Nek9, Net1, Nop53, Or1f19f, Or7a35, Or9i16, Pabpc4, Pcm1, Plekhh2, Ppih, Ppil4, Ppp1r12a, Pwwp2a, Rasa1, Rbbp6, Reep5, Rock1, Rock2, Rpl3, Rpl5, Safb, Sbno1, Sdhaf1, Selenbp1, Sf3b2, Slc12a2, Smc3, Smurf2, Srrm1, Tcf12, Thoc2, Tmpo, Tpr, Ttc14, Ubtf, Usp7, Vezf1, Zc3h13, Zbtb35, Zfp157 (PMID 17616710)
- Cyp3a2 (PMID 22664424)

The compound results in increased expression of mRNA:
- Akr7a3, Bicdl1, Blvrb, Btg2, C5h1orf210, Clec14a, Crisp1, Csnk2b, Defb1, Ecm1, Enc1, Epn3, Ggh, Gja1, Gng5, Gsta2, Gsta3, Hba-a2, Hspb1, Kcnj12, Krt10, Krtap14l, Lypd3, Mcoln1, Nme1, Npc1l1, Nrtn, Or52z1, Pof1b, Psmb3, Ptpre, Qsox1, Rab11a, Rap1b, Rec114, Rnf39, S100a7l2, Sec16a, Serpinb12, Slc20a2, Slurp1, Spsb3, Tmem229b, Tuba4a, Txn1, Txnrd1, Zfp706 (PMID 17616710)
- Cyp1a1, Cyp1a2, Hmox1, Nqo1 (PMID 22664424)

The compound results in increased expression of protein:
- Aldh1a1, Cd44, Krt14 (PMID 33211169)
- Aurkb, Cdk1, Mki67 (PMID 23535288)
- Cyp1a1, CYP3A4 (PMID 20025923)
- Ephx1, UGT1A6 (PMID 21132492)
- Gstt1 (PMID 9855024)
- Nfe2l2 (PMID 22664424)

The compound results in increased activity of protein:
- Cat, Gsr, Hmox1, Nqo1 (PMID 22664424)
- Akr7a3, Gsta5 (PMID 9328168)

The compound results in decreased expression of protein:
- Cyp1a2 (PMID 20025923)
- Cyp2e1 (PMID 7601153)

The compound results in decreased activity of protein:
- Cyp3a2 (PMID 22664424)

Interactions in context:
- the compound results in increased activity of [CYP1A1 protein co-treated with CYP1A2 protein] (PMID 22664424)
- the compound inhibits the reaction [CYP2E1 protein results in increased metabolism of 4-nitrophenol] (PMID 7601153)
- the compound inhibits the reaction [CYP2E1 protein results in increased metabolism of Carbon Tetrachloride] (PMID 7601153)
- the compound inhibits the reaction [[CYP2E1 protein results in increased metabolism of Ethanol] which results in increased chemical synthesis of Acetaldehyde] (PMID 7562599)
- the compound inhibits the reaction [Ethanol results in increased expression of CYP2E1 mRNA] (PMID 7562599)
- the compound inhibits the reaction [Ethanol results in increased expression of CYP2E1 protein] (PMID 7562599)
- the compound inhibits the reaction [Freund's Adjuvant results in increased expression of HDAC1 protein] (PMID 32289289)
- the compound inhibits the reaction [Freund's Adjuvant results in increased expression of TNF protein] (PMID 32289289)

Effects on cell and tissue processes:
- the compound inhibits the reaction [Freund's Adjuvant results in increased behavioral response to pain] (PMID 32289289)
- the compound inhibits the reaction [4-(N-methyl-N-nitrosamino)-1-(3-pyridyl)-1-butanone results in increased DNA methylation], in Lung (PMID 1893372)
- the compound inhibits the reaction [4-(N-methyl-N-nitrosamino)-1-(3-pyridyl)-1-butanone results in increased DNA methylation], in Nose (PMID 1893372)
- the compound inhibits the reaction [Freund's Adjuvant results in decreased erythrocyte homeostasis], in Blood (PMID 32289289)
- the compound results in decreased hydrogen peroxide catabolic process, in Brain, Mitochondria (PMID 20558743)
- the compound inhibits the reaction [Freund's Adjuvant results in decreased leukocyte homeostasis], in Blood (PMID 32289289)
- the compound results in increased mononuclear cell migration, in Urinary Bladder (PMID 33211169)
- the compound affects positive regulation of cell population proliferation, in Urinary Bladder, Epithelial Cells (PMID 23535288)
- the compound inhibits the reaction [Freund's Adjuvant results in increased positive regulation of cellular extravasation], in Foot, Synovial Membrane, Leukocytes (PMID 32289289)

Compound: phenethyl isothiocyanate (MeSH C058305)
